MNXR99932: D Galactosamine transport via PEPPyr periplasm

Reaction: D-galactosamine [side 1] + phosphoenolpyruvate [side 2] = pyruvate [side 2] + D-galactosamine 6-phosphate [side 2]
Mass and charge balanced. Transport between compartments.
Compounds:
- D-galactosamine (MNXM1105683; chebi:144817), C6H14NO5, charge 1, SMILES [NH3+][C@H]1C(O)O[C@H](CO)[C@H](O)[C@@H]1O
- phosphoenolpyruvate (MNXM73; chebi:58702), C3H2O6P, charge -3, SMILES C=C(OP(=O)([O-])[O-])C(=O)[O-]
- pyruvate (MNXM23; chebi:15361), C3H3O3, charge -1, SMILES CC(=O)C(=O)[O-]
- D-galactosamine 6-phosphate (MNXM5116; chebi:71674), C6H13NO8P, charge -1, SMILES [NH3+][C@H]1C(O)O[C@H](COP(=O)([O-])[O-])[C@H](O)[C@@H]1O

The same reaction in each source database:
- BiGG GALAMPTSpp (D Galactosamine transport via PEPPyr periplasm): Pyruvate [cytosol] + D Galactosamine 6 phosphate C6H14NO8P [cytosol] = Phosphoenolpyruvate [cytosol] + D Galactosamine C6H13NO5 [periplasm]
- BiGG GALAMptspp: Pyruvate [cytosol] + D Galactosamine 6 phosphate C6H14NO8P [cytosol] = 2 H+ [cytosol] + Phosphoenolpyruvate [cytosol] + D Galactosamine C6H13NO5 [periplasm]
